hsa-miR-6818-3p
Mus musculus, miRTarBase

Content: experimentally tested microRNA to target interactions; genes are those of the organism named

Weak evidence from HITS-CLIP聽, PMID 24038734 (1):
Cd93
